Type: protein
Organism: Homo sapiens

Targets:
1. [this protein] up-regulates the quantity of potassium(1+) (small molecule) by relocalization. PMID 22797008
2. [this protein] down-regulates the quantity of sodium(1+) (chemical) by relocalization. PMID 22797008

Regulator: ATP1A3
Identifier: P13637
Protein name: Sodium/potassium-transporting ATPase subunit alpha-3